Protein lipoylation via endogenous pathway in Chloroflexus aggregans (strain MD-66 / DSM 9485)

Class: Protein modification

Sub-pathway: protein N(6)-(lipoyl)lysine from octanoyl-[acyl-carrier-protein]
Step 1 of 2: Octanoyltransferase, gene lipB (Cagg_1130), UniProt B8G783, EC 2.3.1.181
  octanoyl-[ACP] + L-lysyl-[protein] = N(6)-octanoyl-L-lysyl-[protein] + holo-[ACP] + H(+) [RHEA:17665]
  Location: Cytoplasm
  Function: Catalyzes the transfer of endogenously produced octanoic acid from octanoyl-acyl-carrier-protein onto the lipoyl domains of lipoate-dependent enzymes. Lipoyl-ACP can also act as a substrate although octanoyl-ACP is likely to be the physiological substrate.
  Evidence for the pathway: by sequence model
Step 2 of 2: Lipoyl synthase, gene lipA (Cagg_1129), UniProt B8G782, EC 2.8.1.8
  [[Fe-S] cluster scaffold protein carrying a second [4Fe-4S](2+) cluster] + N(6)-octanoyl-L-lysyl-[protein] + 2 oxidized [2Fe-2S]-[ferredoxin] + 2 S-adenosyl-L-methionine + 4 H(+) = [[Fe-S] cluster scaffold protein] + N(6)-[(R)-dihydrolipoyl]-L-lysyl-[protein] + 4 Fe(3+) + 2 hydrogen sulfide + 2 5'-deoxyadenosine + 2 L-methionine + 2 reduced [2Fe-2S]-[ferredoxin] [RHEA:16585]
  Cofactors: [4Fe-4S] cluster
  Location: Cytoplasm
  Function: Catalyzes the radical-mediated insertion of two sulfur atoms into the C-6 and C-8 positions of the octanoyl moiety bound to the lipoyl domains of lipoate-dependent enzymes, thereby converting the octanoylated domains into lipoylated derivatives.
  Evidence for the pathway: by sequence model
